Pathway figure: Recently Identified Functions for N-Terminal (Nt) Acetylation in Plants
Paper: Emerging Functions for N-Terminal Protein Acetylation in Plants. Daniel J. Gibbs. Trends Plant Sci. 2015 Oct;20(10):599-601. PMC4601045, F1

Caption: Recently Identified Functions for N-Terminal (Nt) Acetylation in Plants. (A) Under normal conditions NATA co-translationally Nt-acetylates (Ac) a large number of proteins following Nt-Met excision . Drought-induced abscisic acid (ABA) accumulation (green gradated triangle) depletes NATA transcript and protein abundance, which leads to a global reduction in the number of Nt-acetylated proteins, resulting in several adaptive responses that improve drought-tolerance and survival . Thus, NATA-mediated Nt-acetylation is proposed to act as an important switch coordinating metabolic, developmental and physiological responses downstream of ABA. (B) The Nod-like receptor protein SNC1 plays a key role in plant immunity. Two Nt-variants of SNC1 are present in plants, most likely arising as a result of alternative translation. Nt-Met-Met-Asp-SNC1 (MMD-) is Nt-acetylated by NATA, whereas Nt-Met-Asp-SNC1 (MD-), which lacks the first Met residue, is Nt-acetylated by NATB . Remarkably, these Nt-acetylation events have contrasting consequences, destabilising or stabilising SNC1, which decreases or enhances the immune response, respectively. Xu et al. suggest that Nt-acetylation of these alternate Nt-isoforms contributes to overall SNC1 homeostasis. This study reveals that different NAT complexes can have antagonistic effects on the stability of a protein depending on the nature of its N-terminus, suggesting that: (i) control of protein half-life by Nt-acetylation is more complex than previously postulated , and; (ii) that the previously identified acetylation-dependent branch of the N-end rule pathway (the Ac/N-end rule) may be functional in plants .
